A Single Cell Mathematical Model of the Ion Currents Underlying Sinoatrial Node Pacemaker Activity (CellML model, repository OmkarAthavale/SMC_tension_strip)

Publication: PMID 8869126

This CellML model runs in COR and OpenCell to recreate the published results. The units have been checked and they are consistent.
ABSTRACT: The ionic currents underlying autorhythmicity of the mammalian sinoatrial node and their wider contribution to each phase of the action potential have been investigated in this study using a new single cell mathematical model. The new model provides a review and update of existing formulations of sinoatrial node membrane currents, derived from a wide range of electrophysiological data available in the literature. Simulations of spontaneous activity suggest that the dominant mechanism underlying pacemaker depolarisation is the inward background Na+ current, ib,Na. In contrast to previous models, the decay of the delayed rectifying K+ current, iK, was insignificant during this phase. Despite the presence of a pseudo-outward background current throughout the pacemaker range of potentials (Na-K pump+leak currents), the hyperpolarisation-activated current i(f) was not essential to pacemaker activity. A closer inspection of the current-voltage characteristics of the model revealed that the "instantaneous" time-independent current was inward for holding potentials in the pacemaker range, which rapidly became outward within 2 ms due to the inactivation of the L-type Ca2+ current, iCa,L. This suggests that reports in the literature in which the net background current is outward throughout the pacemaker range of potentials may be exaggerated. The magnitudes of the action potential overshoot and the maximum diastolic potential were determined largely by the reversal potentials of iCa,L and iK respectively. The action potential was sustained by the incomplete deactivation of iCa,L and the Na-Ca exchanger, iNaCa. Despite the incorporation of "square-root" activation by [K]o of all K+ currents, the model was unable to correctly simulate the response to elevated [K]o.
The original paper reference is cited below:
Ion Currents Underlying Sinoatrial Node Pacemaker Activity: A New Single Cell Mathematical Model, Socrates Dokos, Branko Celler, and Nigel Lovell, 1996, Theoretical Journal of Biology , 181, 245-272. PubMed ID: 8869126

Component Membrane
  values: V_m = -70.5156 voltage units, C_m = 26 capacitance units, I_stim = 0 current units, Cor = 1
  d(V_m)/dtime = (-Cor) * (I_Na + I_Ca + I_BK - I_stim) / C_m
Component d_Na
  values: tau_d_Na = 10.26 time units, d_Na = 0
  d_inf_Na = 1 / (1 + exp((V_m + 7) / (-5)))
  d(d_Na)/dtime = Cor * (d_inf_Na - d_Na) / tau_d_Na
Component f_Na
  values: tau_f_Na = 112.82 time units, f_Na = 0.9997
  f_inf_Na = 1 / (1 + exp((V_m + 37.4) / 4))
  d(f_Na)/dtime = Cor * (f_inf_Na - f_Na) / tau_f_Na
Component i_Na
  values: E_Na = 80 voltage units, G_Na = 28 conductance units
  I_Na = G_Na * f_Na * d_Na * (V_m - E_Na)
Component d_BK
  d_BK = 1 / (1 + exp(V_m / (-17) - 2 * ln(Ca_c / 0.001)))
Component i_BK
  values: E_K = -72 voltage units, G_max_BK = 1.2 conductance units
  I_BK = G_max_BK * d_BK * (V_m - E_K)
Component i_Ca
  values: E_Ca = -20 voltage units, G_MCa = 4 conductance units, q = 4, k_Ca = 0.94 millimolar
  G_Ca = G_MCa * Ca_c^q / (k_Ca^q + Ca_c^q)
  I_Ca = G_Ca * (V_m - E_Ca)
Component intracellular_Ca
  values: Ca_c = 0.2886 millimolar, Ca_s = 2.0014 millimolar, IP_3 = 0.3791 millimolar, V_0 = 0.0002145 millimolar per time units, V_1 = 0.00022094 per time units, V_M2 = 0.0049 millimolar per time units, n = 2, k_2 = 1 millimolar, V_M3 = 0.3224 millimolar per time units, w = 4, k_a = 0.9 millimolar, m = 4, k_r = 2 millimolar, o = 4, k_p = 0.65 millimolar, k_f = 5.85e-05 per time units, K = 0.0006435 per time units, beta = 0.000975 millimolar per time units, eta = 0.0389 per time units, V_M4 = 0.0004875 millimolar per time units, k_4 = 0.5 millimolar, u = 4, P_MV = 0.0325 millimolar per time units, k_v = -68 voltage units, r = 8
  V_in = V_0 + V_1 * IP_3
  V_2 = V_M2 * Ca_c^n / (k_2^n + Ca_c^n)
  V_3 = V_M3 * Ca_c^w / (k_a^w + Ca_c^w) * Ca_s^m / (k_r^m + Ca_s^m) * IP_3^o / (k_p^o + IP_3^o)
  d(IP_3)/dtime = Cor * (beta - eta * IP_3 - V_M4 * IP_3^u / (k_4^u + IP_3^u) + P_MV * (1 - V_m^r / (k_v^r + V_m^r)))
  d(Ca_s)/dtime = Cor * (V_2 - V_3 - k_f * Ca_s)
  d(Ca_c)/dtime = Cor * (V_in - V_2 + V_3 + k_f * Ca_s - K * Ca_c)